YNL050C/SNI445 recruits box C/D snoRNPs snR4 and snR45 to guide ribosomal RNA acetylation by Kre33
GO-CAM causal activity model. Organism: Saccharomyces cerevisiae S288C.

Annotated activities:
- SNI445 has no recorded molecular function [no data found: GO_REF:0000015]
- SNI445 acts in rRNA acetylation involved in maturation of SSU-rRNA (part of cytosolic ribosome assembly) [mutant phenotype: PMID 41603732]
Other statements:
- SNI445 (part of 90S preribosome) [direct assay: PMID 41603732]
- SNI445 (part of box C/D RNP complex) [direct assay: PMID 41603732]